dibenzo(a,l)pyrene
Homo sapiens, Comparative Toxicogenomics Database, MeSH C041517

Dibenzo(a,l)pyrene results in decreased expression of mRNA:
- ACTB, AKR1B10, ALDH3A1, CDH1, CHN2, CLDN4, CLDN8, CREG1, CYP1A1, CYP1B1, DSC2, DSC3, DSG2, DSG3, DSP, DST, EDN1, F11R, FUT8, GJA1, GJB3, GJC1, GLRX2, GSTA1, H19, ITGB1, JUP, KRT18, KRT6A, LRRC58, MAPK3, ME1, MID1IP1, MTDH, MUC1, NECTIN4, NFIB, NQO1, PARD3, PATJ, PDCD6, PIK3CA, PKP1, PLAT, PLCB1, PLCG2, PRDX1, PRDX4, PRKCZ, NECTIN1, S100A6, SOD1, SRC, SRXN1, TJP2, TXN, VIM, YES1, YWHAG, YWHAH (PMID 31255691)
- AXIN1, BCL2L1, FASN, HMGCR, HMGCS1, LDLR, MKI67, PTK2, SCD (PMID 16269432)

Dibenzo(a,l)pyrene results in increased expression of mRNA:
- CCN2, CDH1, CDKN1A, DDB2, FAS, GADD45A, MTUS1, RAB6A, TFPI2 (PMID 15735009)
- ATP1B1, CLDN3, RAB13, TUBA1A, TUBB4B (PMID 31255691)
- CYP1A2, E2F1, ID2, IGFBP1, NFKBIA (PMID 16269432)
- ABCB1, CYP1A1, CYP1B1, UGT1A6 (PMID 15566942)
- PCNA, PPM1D (PMID 22409540)
- GSTA1 (PMID 32890658)

Dibenzo(a,l)pyrene results in increased expression of protein:
- ACTB, ENO1, H2AC11, HNRNPA2B1, HSPA1A, LGALS3, MYL6, NME1, TUBA1C (PMID 18495319)
- CYP1A1 (PMID 25398514)
- PPM1D (PMID 22409540)
- TP53 (PMID 15548639)

Dibenzo(a,l)pyrene results in decreased expression of protein:
- ATP5F1A, CFL1, DHFR (PMID 18495319)

Dibenzo(a,l)pyrene affects the expression of protein:
- BBC3 (PMID 24954032)

Dibenzo(a,l)pyrene results in increased cleavage of protein:
- CASP3 (PMID 24954032)

Dibenzo(a,l)pyrene results in increased phosphorylation of protein:
- H2AX (PMID 31838185)

Interactions in context:
- [Benzo(a)pyrene co-treated with dibenzo(a,l)pyrene] affects the expression of A2M mRNA (PMID 17690111)
- [Particulate Matter co-treated with dibenzo(a,l)pyrene] results in increased expression of AKR1C1 mRNA (PMID 17612574)
- [Vehicle Emissions co-treated with dibenzo(a,l)pyrene] results in increased expression of AKR1C1 mRNA (PMID 17612574)
- [Particulate Matter co-treated with dibenzo(a,l)pyrene] results in increased expression of AKR1C2 mRNA (PMID 17612574)
- [Vehicle Emissions co-treated with dibenzo(a,l)pyrene] results in increased expression of AKR1C2 mRNA (PMID 17612574)
- [Particulate Matter co-treated with dibenzo(a,l)pyrene] results in increased expression of AKR1C3 mRNA (PMID 17612574)
- [Vehicle Emissions co-treated with dibenzo(a,l)pyrene] results in increased expression of AKR1C3 mRNA (PMID 17612574)
- [Benzo(a)pyrene co-treated with dibenzo(a,l)pyrene] affects the expression of ALDOB mRNA (PMID 17690111)
- [Benzo(a)pyrene co-treated with dibenzo(a,l)pyrene] affects the expression of AMACR mRNA (PMID 17690111)
- [Benzo(a)pyrene co-treated with dibenzo(a,l)pyrene] affects the expression of APOC3 mRNA (PMID 17690111)
- [Benzo(a)pyrene co-treated with dibenzo(a,l)pyrene] results in increased expression of ATF3 mRNA (PMID 17690111)
- 2,4,5,2',4',5'-hexachlorobiphenyl inhibits the reaction [dibenzo(a,l)pyrene affects the expression of BBC3 protein] (PMID 24954032)
- Estradiol inhibits the reaction [dibenzo(a,l)pyrene affects the expression of BBC3 protein] (PMID 24954032)
- Tetrachlorodibenzodioxin inhibits the reaction [dibenzo(a,l)pyrene affects the expression of BBC3 protein] (PMID 24954032)
- [Benzo(a)pyrene co-treated with dibenzo(a,l)pyrene] affects the expression of CA3 mRNA (PMID 17690111)
- [Benzo(a)pyrene co-treated with dibenzo(a,l)pyrene] results in increased expression of CAPN2 mRNA (PMID 17690111)
- 2,4,5,2',4',5'-hexachlorobiphenyl affects the reaction [dibenzo(a,l)pyrene results in increased cleavage of CASP3 protein] (PMID 24954032)
- Estradiol affects the reaction [dibenzo(a,l)pyrene results in increased cleavage of CASP3 protein] (PMID 24954032)
- Tetrachlorodibenzodioxin affects the reaction [dibenzo(a,l)pyrene results in increased cleavage of CASP3 protein] (PMID 24954032)
- [Benzo(a)pyrene co-treated with dibenzo(a,l)pyrene] results in increased expression of CDH2 mRNA (PMID 17690111)
- [Benzo(a)pyrene co-treated with dibenzo(a,l)pyrene] results in increased expression of CDKN1A mRNA (PMID 17690111)
- [Benzo(a)pyrene co-treated with dibenzo(a,l)pyrene] affects the expression of CEACAM5 mRNA (PMID 17690111)
- [Benzo(a)pyrene co-treated with dibenzo(a,l)pyrene] affects the expression of CEACAM6 mRNA (PMID 17690111)
- [phenanthrene co-treated with pyrene co-treated with Benzo(a)pyrene co-treated with benzo(k)fluoranthene co-treated with dibenzo(a,l)pyrene co-treated with benzo(b)fluoranthene] results in increased expression of CYP1A1 mRNA (PMID 15566942)
- TP53 protein affects the reaction [dibenzo(a,l)pyrene results in increased expression of CYP1A1 protein] (PMID 25398514)
- [Benzo(a)pyrene co-treated with dibenzo(a,l)pyrene] affects the expression of CYP1A2 mRNA (PMID 17690111)
- CYP1B1 protein results in increased metabolism of dibenzo(a,l)pyrene (PMID 21527924)
- [Particulate Matter co-treated with dibenzo(a,l)pyrene] results in increased expression of CYP1B1 mRNA (PMID 17612574)
- [phenanthrene co-treated with pyrene co-treated with Benzo(a)pyrene co-treated with benzo(k)fluoranthene co-treated with dibenzo(a,l)pyrene co-treated with benzo(b)fluoranthene] results in increased expression of CYP1B1 mRNA (PMID 15566942)
- [Vehicle Emissions co-treated with dibenzo(a,l)pyrene] results in increased expression of CYP1B1 mRNA (PMID 17612574)
- [Benzo(a)pyrene co-treated with dibenzo(a,l)pyrene] results in increased expression of CYP2C19 mRNA (PMID 17690111)
- [Benzo(a)pyrene co-treated with dibenzo(a,l)pyrene] affects the expression of ECE1 mRNA (PMID 17690111)
- [Benzo(a)pyrene co-treated with dibenzo(a,l)pyrene] affects the expression of FABP1 mRNA (PMID 17690111)
- [Benzo(a)pyrene co-treated with dibenzo(a,l)pyrene] affects the expression of G6PD mRNA (PMID 17690111)
- [Benzo(a)pyrene co-treated with dibenzo(a,l)pyrene] results in increased expression of GADD45A mRNA (PMID 17690111)
- [Benzo(a)pyrene co-treated with dibenzo(a,l)pyrene] affects the expression of GCK mRNA (PMID 17690111)
- GSTA1 protein affects the metabolism of and results in decreased activity of [dibenzo(a,l)pyrene co-treated with Glutathione] (PMID 11849043)
- GSTA1 protein binds to and affects the metabolism of and results in decreased susceptibility to dibenzo(a,l)pyrene analog (PMID 12067250)
- GSTA3 protein binds to and affects the metabolism of and results in decreased susceptibility to dibenzo(a,l)pyrene analog (PMID 12067250)
- GSTM1 protein affects the metabolism of and results in decreased activity of [dibenzo(a,l)pyrene co-treated with Glutathione] (PMID 11849043)
- GSTP1 protein affects the metabolism of and results in decreased activity of [dibenzo(a,l)pyrene co-treated with Glutathione] (PMID 11849043)
- GSTP1 results in decreased susceptibility to dibenzo(a,l)pyrene (PMID 19330882)
- 2-(morpholin-4-yl)benzo(h)chromen-4-one inhibits the reaction [dibenzo(a,l)pyrene results in increased phosphorylation of H2AX protein] (PMID 31838185)
- [Benzo(a)pyrene co-treated with dibenzo(a,l)pyrene] results in increased expression of HAMP mRNA (PMID 17690111)
- [Benzo(a)pyrene co-treated with dibenzo(a,l)pyrene] affects the expression of HIF1A mRNA (PMID 17690111)
- [Benzo(a)pyrene co-treated with dibenzo(a,l)pyrene] affects the expression of IGF1 mRNA (PMID 17690111)
- [Benzo(a)pyrene co-treated with dibenzo(a,l)pyrene] affects the expression of IGFBP1 mRNA (PMID 17690111)
- [Benzo(a)pyrene co-treated with dibenzo(a,l)pyrene] results in increased expression of MMP3 mRNA (PMID 17690111)
- [Benzo(a)pyrene co-treated with dibenzo(a,l)pyrene] affects the expression of MT1E mRNA (PMID 17690111)
- [Benzo(a)pyrene co-treated with dibenzo(a,l)pyrene] results in increased expression of MT2A mRNA (PMID 17690111)
- dibenzo(a,l)pyrene binds to and results in increased activity of NR1I2 protein (PMID 23845848)
- [Benzo(a)pyrene co-treated with dibenzo(a,l)pyrene] affects the expression of PCNA mRNA (PMID 17690111)
- [Benzo(a)pyrene co-treated with dibenzo(a,l)pyrene] affects the expression of SAT1 mRNA (PMID 17690111)
- [Benzo(a)pyrene co-treated with dibenzo(a,l)pyrene] affects the expression of SERPINA3 mRNA (PMID 17690111)
- [Benzo(a)pyrene co-treated with dibenzo(a,l)pyrene] results in increased expression of SLC6A9 mRNA (PMID 17690111)
- [Benzo(a)pyrene co-treated with dibenzo(a,l)pyrene] affects the expression of TF mRNA (PMID 17690111)
- 2,4,5,2',4',5'-hexachlorobiphenyl promotes the reaction [dibenzo(a,l)pyrene affects the localization of and results in increased expression of TP53 protein] (PMID 24954032)
- dibenzo(a,l)pyrene affects the localization of and results in increased expression of TP53 protein (PMID 24954032)
- Estradiol promotes the reaction [dibenzo(a,l)pyrene affects the localization of and results in increased expression of TP53 protein] (PMID 24954032)
- Tetrachlorodibenzodioxin promotes the reaction [dibenzo(a,l)pyrene affects the localization of and results in increased expression of TP53 protein] (PMID 24954032)
- TP53 protein results in increased susceptibility to dibenzo(a,l)pyrene (PMID 25398514)
- [Benzo(a)pyrene co-treated with dibenzo(a,l)pyrene] affects the expression of TYROBP mRNA (PMID 17690111)
- [Benzo(a)pyrene co-treated with dibenzo(a,l)pyrene] affects the expression of UBE2A mRNA (PMID 17690111)
- UGT1A1 protein results in increased glycosylation of dibenzo(a,l)pyrene (PMID 21780761)
- UGT1A10 protein results in increased glycosylation of dibenzo(a,l)pyrene (PMID 21780761)
- UGT1A4 protein results in increased glycosylation of dibenzo(a,l)pyrene (PMID 21780761)
- [phenanthrene co-treated with pyrene co-treated with Benzo(a)pyrene co-treated with benzo(k)fluoranthene co-treated with dibenzo(a,l)pyrene co-treated with benzo(b)fluoranthene] results in increased expression of UGT1A6 mRNA (PMID 15566942)
- [phenanthrene co-treated with pyrene co-treated with Benzo(a)pyrene co-treated with benzo(k)fluoranthene co-treated with dibenzo(a,l)pyrene co-treated with benzo(b)fluoranthene] results in increased expression of UGT1A7 mRNA (PMID 15566942)
- UGT1A7 protein results in increased glycosylation of dibenzo(a,l)pyrene (PMID 21780761)
- UGT1A8 protein results in increased glycosylation of dibenzo(a,l)pyrene (PMID 21780761)
- UGT1A9 protein results in increased glycosylation of dibenzo(a,l)pyrene (PMID 21780761)
- UGT2B7 protein results in increased glycosylation of dibenzo(a,l)pyrene (PMID 21780761)

Effects on cell and tissue processes:
- dibenzo(a,l)pyrene results in decreased epithelial structure maintenance, in Bronchi, Epithelial Cells, Cells, Cultured (PMID 31255691)
- [dibenzo(a,l)pyrene results in decreased epithelial structure maintenance] which results in increased transepithelial transport, in Bronchi, Epithelial Cells, Cells, Cultured (PMID 31255691)
- 2-(morpholin-4-yl)benzo(h)chromen-4-one inhibits the reaction [dibenzo(a,l)pyrene results in increased positive regulation of double-strand break repair], in Hep G2 Cells (PMID 31838185)
- dibenzo(a,l)pyrene results in increased positive regulation of double-strand break repair, in Hep G2 Cells (PMID 31838185)
- dibenzo(a,l)pyrene results in increased positive regulation of reactive oxygen species biosynthetic process, in Bronchi, Epithelial Cells (PMID 32890658)
- 2-(morpholin-4-yl)benzo(h)chromen-4-one inhibits the reaction [dibenzo(a,l)pyrene results in increased positive regulation of response to DNA damage stimulus], in Hep G2 Cells (PMID 31838185)
- dibenzo(a,l)pyrene results in increased positive regulation of response to DNA damage stimulus, in Hep G2 Cells (PMID 31838185)
